Reaction: 5,6-dihydroxyindole:oxygen oxidoreductase
KEGG reaction R04884

## Equation
2 5,6-Dihydroxyindole + Oxygen <=> 2 Indole-5,6-quinone + 2 H2O

## Compounds
  H2O (C00001, H2O)
  Oxygen (C00007, O2)
  5,6-Dihydroxyindole (C05578, C8H7NO2)
  Indole-5,6-quinone (C05579, C8H5NO2)

## Substrate-product pairs
  5,6-Dihydroxyindole / Indole-5,6-quinone (RC00180)

## Pathways
  Tyrosine metabolism (map00350)
  Metabolic pathways (map01100)

## Enzymes
  tyrosinase (EC 1.14.18.1)

## Orthologs
  tyrosinase (TYR, K00505): human TYR

## Comment
  Ref:1. Meth Enzymol 1987; 142: 165-169

## Cross-references
  RHEA: 33518
